Mkln1 (MGI:MGI:1351638)
GO-CAM causal activity model. Organism: Mus musculus.

Annotated activities:
- Mkln1 has protein binding [physical interaction: PMID 21586270]
Other statements:
- Mkln1 (located in cytoplasm) [direct assay: PMID 21586270]